Organism: Homo sapiens
Category: Metabolic

Description
Metabolites of Mebrofenin are predicted with biotransformer.

Proteins
Cytochrome P450 3A4 (CYP3A4, P08684)

Compounds and other labels in the diagram
Liver

References
PMID 35536252, PMID 11181494, PMID 3460094, PMID 3267210

Pathway: Mebrofenin Predicted Metabolism Pathway (SMP0174594, PW176269)